OptFlux repository model iMZ1055: Exchange reaction
Organism: an organism that the file does not name
186 reactions.

Boundary reactions, extracellular, leaves the system: 3-Phospho-D-glycerate; Acetate; N-Acetyl-D-galactosamine(e); N-Acetylmuramate(e); Acetoacetate(e); (R)-Acetoin; Adenine; Adenosine(e); 4-Amino-5-hydroxymethyl-2-methylpyrimidine; 2-Oxoglutarate(e); L-Alanine(e); ala-L-asp-L(e); Ala-Gln(e); ala-L-glu-L(e); L-alanylglycine(e); Ala-His(e); Ala-Leu(e); ala-L-Thr-L(e); Allantoin(e); Arbutin(e); L-Arginine(e); Arsenate; arsenite; L-Asparagine; L-Aspartate(e); (R,R)-2,3-Butanediol; Biotin(e); Butanoic acid(e); butanesulfonate(e); Cd2+|Cadmium; CDP-glycerol; cellobiose; Gly-Cys(e); Choline; Chorismate; Citrate(e); Cob(I)alamin(e); CO2(e); Cob(II)alamin(e); Co2+(e); Cobamide coenzyme; chromate(e); cellotetraose; Copper2(e); L-Cysteine; L-Cysteate(e); Cytidine(e); Cytosine(e); Deoxyadenosine(e); D-Alanine(e); Deoxycytidine(e); Deoxyguanosine(e); D-Galactonate(e); 2-dehydro-D-gluconate; diglucosyl-1,2 diacylglycerol; Deoxyinosine(e); D-Methionine(e); (S)-Dihydroorotate; Deoxyribose(e); D-Serine(e); Thymidine(e); Deoxyuridine(e); D-erythrose; Ethanolamine; Ethanol; ethanesulfonate(e); Fe3+(e); Ferrichrome(e); FMN; Folate; Formate(e); D-Fructose(e); Fumarate(e); D-Galactosamine(e); 4-Aminobutanoate; D-Galactose(e); D-Galacturonate(e); gentiobiose; Glycerol(e); sn-Glycerol 3-phosphate(e); D-Glucosamine(e); D-Gluconic acid; D-glucaric acid; D-Glucuronate; L-Glutamine(e); L-Glutamate(e); Glycine(e); gly-asn-L(e); gly-asp-L(e); Glycine betaine; Gly-Gln(e); gly-glu-L(e); Gly-Leu(e); Gly-Met(e); Gly-Phe(e); gly-pro-L(e); Gly-Tyr(e); Guanine; Guanosine; 3-hydroxybenzoate; (R)-3-Hydroxybutanoate(e); Heme(e); hexanesulfonate(e); Mercury (+2); L-Histidine; Nitrite(e); Nitrate(e); 2-Hydroxyethanesulfonate(e); Hypoxanthine(e); L-Isoleucine(e); Inosine(e); L-Lactate(e); Lactose(e); L-Arabinose(e); L-Leucine(e); L-Lysine(e); (S)-Malate(e); Malonate(e); D-Mannose(e); meso-2,6-Diaminoheptanedioate; Melibiose(e); L-Methionine(e); met-L-ala-L(e); Methanesulfonic acid(e); Maltose(e); Mannitol(e); myo-Inositol; nitrogen; N-Acetyl-D-glucosamine(e); Nicotinate; Oxaloacetate; Orotidine 5'-phosphate; L-Ornithine(e); Orotate; 1,2-diacyl-sn-glycerol 3-phosphate; Phosphatidylglycerol; L-Phenylalanine; Pantothenate(e); Diphosphate(e); L-Proline(e); Putrescine(e); Pyruvate; Raffinose; Glutathione(e); D-Ribose(e); Riboflavin(e); Salicin(e); L-Serine(e); L-sorbose(e); Spermidine(e).
Boundary reactions, extracellular, leaves the system: Sucrose(e); Succinate(e); Sulfoacetate(e); Taurine(e); Thiosulfate(e); Thiamine(e); L-Threonine; Thymine; alpha,alpha-Trehalose(e); L-Tryptophan(e); L-Tyrosine; UDP-glucose; UDP-N-acetyl-D-glucosamine; UDP-N-acetylmuramoyl-L-alanyl-D-glutamyl-meso-2,6-diaminopimeloyl-D-alanyl-D-alanine; Uracil(e); Urea(e); Uridine(e); L-Valine(e); Vitamin B12(e); Xanthine(e); D-Xylose(e); Zinc(e).
Boundary reactions, extracellular, both ways: Calcium(e); Chloride(e); Fe2+(e); D-Glucose(e); H+(e); H2O(e); Potassium(e); Magnesium(e); manganese; Sodium(e); Ammonia; O2(e); Orthophosphate(e); Sulfate(e).